MNXR183552: reaction in the MetaNetX namespace

Reaction: 4,4-dimethyl-5alpha-cholesta-8,24-dien-3beta-ol (MNXM37116) + 6 FERROCYTOCHROME-B5 (MNXM726613) + 3 O2 (MNXM735438) = 6 FERRICYTOCHROME-B5 (MNXM726595) + 4beta-methylzymosterol-4alpha-carboxylate (MNXM732410) + 4 H2O (WATER)
Not balanced or not checked.
Compounds:
- 4,4-dimethyl-5alpha-cholesta-8,24-dien-3beta-ol (MNXM37116; chebi:18364), C29H48O, charge 0, SMILES CC(C)=CCC[C@@H](C)[C@H]1CC[C@H]2C3=C(CC[C@]12C)[C@@]1(C)CC[C@H](O)C(C)(C)[C@@H]1CC3
- FERROCYTOCHROME-B5 (MNXM726613; seedM:cpd27031), C34H30FeN4O4*, charge -2, SMILES [*][Fe-2]123N4C5=CC6=C(C=C)C(C)=C(C=C7C(C)=C(CCC(=O)[O-])C(=[N+]71)[CH+]C1=C(CCC(=O)[O-])C(C)=C(C=C4C(C=C)=C5C)N12)N63
- O2 (MNXM735438; chebi:15379), O2, charge 0, SMILES O=O
- FERRICYTOCHROME-B5 (MNXM726595; seedM:cpd27029), C34H30FeN4O4*, charge -1, SMILES [*][Fe-]123N4C5=CC6=C(C=C)C(C)=C(C=C7C(C)=C(CCC(=O)[O-])C(=[N+]71)[CH+]C1=C(CCC(=O)[O-])C(C)=C(C=C4C(C=C)=C5C)N12)N63
- 4beta-methylzymosterol-4alpha-carboxylate (MNXM732410; chebi:64925), C29H45O3, charge -1, SMILES CC(C)=CCC[C@@H](C)[C@H]1CC[C@H]2C3=C(CC[C@]12C)[C@@]1(C)CC[C@H](O)[C@@](C)(C(=O)[O-])[C@@H]1CC3
- H2O (WATER; mnx:WATER), H2O, charge 0, SMILES [H]O[H]

The same reaction in each source database:
- ModelSEED rxn40582: 3 O2 + 5 H+ + 14-Demethyllanosterol + 6 FERROCYTOCHROME-B5 = 4 H2O + 4alpha-Methylzymosterol-4-carboxylate + 6 FERRICYTOCHROME-B5
